Technetium Tc-99m disofenin Drug Metabolism (SMP0130550, PW132218)

Organism: Homo sapiens
Category: Metabolite Pathway / Metabolic

Proteins:
Solute carrier organic anion transporter family member 1B1 (SLCO1B1, Q9Y6L6)

Compounds and other labels in the diagram:
Liver

Description:
Technetium Tc-99m disofenin is a drug that is not metabolized by the human body as determined by current research and biotransformer analysis. Technetium Tc-99m disofenin passes through the liver and is then excreted from the body mainly through the kidney.

References:
PMID 29126136, PMID 10358072, PMID 10601278, PMID 10644574